Unraveling the links between neurodegeneration and Epstein-Barr virus-mediated cell cycle dysregulation
Unraveling the links between neurodegeneration and Epstein-Barr virus-mediated cell cycle dysregulation. Deeksha Tiwari, et al. Curr Res Neurobiol. 2022;3:100046. PMC9846474, F6

Epstein-Barr virus antigens deregulate the cell cycle. Epstein-Barr virus (EBV) associated nuclear antigens (EBNA) – 1, 2, 3A, 3B, 3C, 5 (LP), LMPs, and Rta modulate the cell cycle at various stages. In brief, at the early G1 stage of the cell cycle, E3C and LMP-1 hinder the activity of p27 and p16, respectively, to block their inhibitory effect on the Cyclin D/CDK-4/6 complex. E3C also inhibits the cytoplasmic translocation of GSK-3b to prevent Cyclin D phosphorylation. In addition, E3C modulates the E2F-mediated transcription by interacting with pRb and AURKB; E3C also mediates the nuclear translocation of mitochondrial protein MRPS18-2 to facilitate its binding with pRb and thereby regulating the level of free E2F. During the late G1 phase, the formation of the Cyclin E/CDK-2 complex is affected by the binding of LMP-1 and E3C. Further, the p21WAF1/CIP1 mediated inhibition of the Cyclin E/CDK-2 complex is obstructed by the binding of E3A and Rta antigens of EBV. Interaction of E3C with other host molecules such as p53 or Chk1/2 also affects cell cycle progression from G1 to the S phase. Along with E3, other EBV antigens such as E5 and E1 also modulate the Mdm-2-mediated apoptosis pathway in the late G1 phase of the cell cycle. E5 is reported to directly interact with Mdm-2, while E1 binds with HAUSP to promote ubiquitination of the Mdm-2 molecule, leading to its degradation and thereby modulating the host cell cycle. Progressing to the S phase of the cell cycle, EBV antigen E3B is reported to directly bind Cyclin A, while E3C and E3A curb the inhibitory effect of p27 and p21WAF1/CIP1 respectively towards Cyclin A/CDK-1/2 complex. Rta binding to 14-3-3σ enhances its expression and thereby sequesters the activity of the Cyclin A/CDK-1/2 complex. During the G2 phase of the cell cycle, E3A binding to p21WAF1/CIP1 obstructs its blocking activity towards the Cyclin /-CDK-1 complex. Furthermore, the binding of E3C to the p53-gemin complex leads to IRF-5-mediated upregulation of LMP-1 expression that causes p53-mediated apoptosis to stop.

Automatic matches of the figure's words to Homo sapiens gene names (unchecked): AURKB, CDK6, CDK4, MDM2, ATM, ATR, IRF5
Automatic matches of the figure's words to Mus musculus gene names (unchecked): Aurkb, Cdk6, Cdk4, Atm, Atr, Cdk2, Cdk1, Irf5
